Equation: (2R)-2-O-(alpha-D-glucopyranosyl)-glycerate + phosphate = (R)-glycerate + alpha-D-glucose 1-phosphate
Left side:
- (2R)-2-O-(alpha-D-glucopyranosyl)-glycerate [2-O-(α-D-glucopyranosyl)-D-glycerate]: CHEBI:62510; formula C9H15O9, charge -1; SMILES O=C([O-])[C@@H](CO)O[C@H]1O[C@H](CO)[C@@H](O)[C@H](O)[C@H]1O
- phosphate [hydrogenphosphate]: CHEBI:43474; formula HO4P, charge -2; SMILES O=P([O-])([O-])O
Right side:
- (R)-glycerate [D-glycerate]: CHEBI:16659; formula C3H5O4, charge -1; SMILES O=C([O-])[C@H](O)CO
- alpha-D-glucose 1-phosphate [α-D-glucose 1-phosphate(2−)]: CHEBI:58601; formula C6H11O9P, charge -2; SMILES O=P([O-])([O-])O[C@H]1O[C@H](CO)[C@@H](O)[C@H](O)[C@H]1O
Reaction SMILES (left to right): O=C([O-])[C@@H](CO)O[C@H]1O[C@H](CO)[C@@H](O)[C@H](O)[C@H]1O.O=P([O-])([O-])O>>O=C([O-])[C@H](O)CO.O=P([O-])([O-])O[C@H]1O[C@H](CO)[C@@H](O)[C@H](O)[C@H]1O
Status: approved, chemically balanced.

Enzymes curated in Swiss-Prot (3 proteins, 3 organisms):
- Allomeiothermus silvanus (strain ATCC 700542 / DSM 9946 / NBRC 106475 / NCIMB 13440 / VI-R2) (Thermus silvanus): Mesil_0665 (D7BAR0; experimental; PMID:28754708)
- Escherichia coli (strain K12): ycjM (P76041; experimental; PMID:28754708, PMID:29684280)
- Winmispira thermophila (strain ATCC 700085 / DSM 6578 / Z-1203) (Spirochaeta thermophila): Spith_0877 (G0GBS4; experimental; PMID:28754708)

Literature: PMID:28754708

Enzyme classification: EC 2.4.1.352, glucosylglycerate phosphorylase
Gene Ontology function: GO:0110068 glucosylglycerate phosphorylase activity
Cross-references: MetaCyc RXN-18999
Rhea entry RHEA:55268.
